Organism: Saccharolobus solfataricus (strain ATCC 35092 / DSM 1617 / JCM 11322 / P2) (Sulfolobus solfataricus)

Sub-pathway: isopentenyl diphosphate from (R)-mevalonate
Step 1 of 3: Mevalonate kinase, gene mvk (SSO0383), UniProt Q980D2, EC 2.7.1.36
  (R)-mevalonate + ATP = (R)-5-phosphomevalonate + ADP + H(+) [RHEA:17065] PMID:23378249
  Cofactors: Mg(2+)
  Location: Cytoplasm
  Evidence for the pathway: experimental (PMID:23378249)
Step 2 of 3: Phosphomevalonate kinase, gene SSO2988, UniProt Q97UL6, EC 2.7.4.2
  (R)-5-phosphomevalonate + ATP = (R)-5-diphosphomevalonate + ADP [RHEA:16341] PMID:23378249
  Cofactors: Mg(2+)
  Evidence for the pathway: experimental (PMID:23378249)
Step 3 of 3: Diphosphomevalonate decarboxylase, gene SSO2989, UniProt Q97UL5, EC 4.1.1.33
  (R)-5-diphosphomevalonate + ATP = isopentenyl diphosphate + ADP + CO2 + phosphate [RHEA:23732] PMID:23378249
  Evidence for the pathway: experimental (PMID:23378249)

Pathway: isopentenyl diphosphate biosynthesis via mevalonate pathway (isoprenoid biosynthesis) in Saccharolobus solfataricus (strain ATCC 35092 / DSM 1617 / JCM 11322 / P2) (Sulfolobus solfataricus).
